Reaction: a 2,3-bis-O-(geranylgeranyl)-sn-glycerol 1-phospholipid (MNXM148707) + 16 Reduced-ferredoxins (MNXM681091) = a 2,3-bis-O-phytanyl-sn-glycerol 1-phospholipid (MNXM148708) + 16 Oxidized-ferredoxins (MNXM588581)
Not balanced or not checked.
Compounds:
- a 2,3-bis-O-(geranylgeranyl)-sn-glycerol 1-phospholipid (MNXM148707; chebi:138140), C43H71O6P*, charge -1, SMILES [*]OP(=O)([O-])OC[C@H](COC/C=C(\C)CC/C=C(\C)CC/C=C(\C)CCC=C(C)C)OC/C=C(\C)CC/C=C(\C)CC/C=C(\C)CCC=C(C)C
- Reduced-ferredoxins (MNXM681091; seedM:cpd28082), Fe2S2*8, charge 5, SMILES [*][*][Fe+2]1([*][*])S[Fe+3]([*][*])([*][*])S1
- a 2,3-bis-O-phytanyl-sn-glycerol 1-phospholipid (MNXM148708; chebi:138139), C43H87O6P*, charge -1, SMILES [*]OP(=O)([O-])OC[C@H](COCC[C@H](C)CCC[C@H](C)CCC[C@H](C)CCCC(C)C)OCC[C@H](C)CCC[C@H](C)CCC[C@H](C)CCCC(C)C
- Oxidized-ferredoxins (MNXM588581; seedM:cpd27757), Fe2S2*8, charge 6, SMILES [*][*][Fe+3]1([*][*])S[Fe+3]([*][*])([*][*])S1

The same reaction in each source database:
- ModelSEED: 16 Oxidized-ferredoxins + CPD-17768 = 16 H+ + 16 Reduced-ferredoxins + CPD-17767

Names: 2,3-bis-O-geranylgeranyl-sn-glycero-phospholipid reductase
EC numbers: 1.3.7.11 (2,3-bis-O-geranylgeranyl-sn-glycero-phospholipid reductase)
Source identifiers: ModelSEED rxn41139
MetaNetX MNXR183878
